# S15 regulon

Organism: Pseudomonas putida KT2440
Source: RegPrecise 3
Regulator type: RNA regulatory element
Size: 1 genes in 1 operons
Method: comparative genomics reconstruction; positions are relative to the first gene's start codon

Regulated operons:
Operon rpsO
  Element: ATTGGACCCCGCATG... at -41 (score 53.6)
  rpsO (PP_4709): SSU ribosomal protein S15p (S13e)

Biological process: Ribosome biogenesis
Regulator family: RF00114
Regulog: S15 - Pseudomonadaceae
